Relations of Homo sapiens GJB1 in Comparative Toxicogenomics Database, through Pathway Commons
Gene-to-gene relations here were derived automatically, often by joining two papers through a shared chemical. They need not mean that one gene acts on the other.

GJB1 changes the state of CASP3 [PMID 23747833]; PTK2 [PMID 23747833].
GJB1 controls expression of PTGS2 [PMID 18264126].
GJB1 is affected by 17beta-estradiol [PMID 20106945]; 5-aza-2'-deoxycytidine; Aflatoxin B2 alpha [PMID 30157460]; CGP 52608 [PMID 28238834]; FR900359 [PMID 37730182]; N(alpha)-methyl-L-tryptophan [PMID 31054353]; Selenium [PMID 19244175]; aflatoxin B1 [PMID 19770486, 20106945, 22100608, 27153756, 30157460]; all-trans-retinoic acid [PMID 16029656, 23747833]; atazanavir sulfate [PMID 33819548]; benzo[a]pyrene [PMID 22316170, 26238291, 27901495, 32234424, 34283317]; benzo[e]pyrene [PMID 30157460]; bisphenol A [PMID 30903817]; chenodeoxycholic acid [PMID 33819548]; copper(II) sulfate [PMID 19549813]; cyclosporin A [PMID 20106945, 25562108, 27989131, 33819548]; cylindrospermopsin [PMID 30500929]; deoxycholic acid [PMID 33819548]; entinostat [PMID 27188386]; folic acid [PMID 21867686]; fucoxanthin [PMID 19737546]; glycochenodeoxycholic acid [PMID 33819548]; glycocholic acid [PMID 33819548]; glycodeoxycholic acid [PMID 33819548]; hydrogen peroxide [PMID 21179406].
GJB1 is affected by mercury dichloride [PMID 18409822]; methapyrilene [PMID 30157460]; nefazodone [PMID 33819548]; oleamide [PMID 23747833]; paracetamol [PMID 17522070, 18346771, 21420995, 26912412, 29067470, 33819548]; perfluorononanoic acid [PMID 32588087]; poly(ethylene glycol) [PMID 24888373]; propanal [PMID 26079696]; quercetin [PMID 21632981]; silicon dioxide [PMID 25895662]; sodium arsenite [PMID 29301061, 37682722]; urethane [PMID 16926031, 28818685]; valproic acid [PMID 29154799]; zoledronic acid [PMID 24714768].
GJB1 is in a complex with RORA.